Relations of Homo sapiens PRPS1L1 in Comparative Toxicogenomics Database, through Pathway Commons
This database curates links between chemicals and genes. Its gene-to-gene pairs are inferred by rule, often only because both genes are linked to the same chemical, so the cited papers may not show a direct effect.

PRPS1L1 has its expression controlled by INS [PMID 28628672].
PRPS1L1 is affected by 3-isobutyl-1-methyl-7H-xanthine [PMID 28628672]; 4,4'-sulfonyldiphenol [PMID 31121516]; CGP 52608 [PMID 28238834]; S-(1,2-dichlorovinyl)-L-cysteine [PMID 35811015]; aflatoxin B1 [PMID 27153756]; bisphenol A [PMID 25181051, 31121516]; bisphenol F [PMID 31121516]; copper(II) sulfate [PMID 19549813]; dexamethasone [PMID 28628672]; indometacin [PMID 28628672]; lipopolysaccharide [PMID 35811015]; tamoxifen [PMID 15590111]; urethane [PMID 28818685].
PRPS1L1 is in a complex with RORA.